N-alpha-(2-carboxyl)benzoyl-N5-(2-fluoro-1-iminoethyl)ornithine amide
Homo sapiens, Comparative Toxicogenomics Database, MeSH C568519

N-alpha-(2-carboxyl)benzoyl-N5-(2-fluoro-1-iminoethyl)ornithine amide results in increased expression of protein:
- PADI4 (PMID 21882827)

N-alpha-(2-carboxyl)benzoyl-N5-(2-fluoro-1-iminoethyl)ornithine amide results in increased cleavage of protein:
- PARP1 (PMID 21882827)

Effects on cell and tissue processes:
- N-alpha-(2-carboxyl)benzoyl-N5-(2-fluoro-1-iminoethyl)ornithine amide results in increased apoptotic process, in Lymphocytes, Cell Line, Tumor (PMID 21882827)
- N-alpha-(2-carboxyl)benzoyl-N5-(2-fluoro-1-iminoethyl)ornithine amide promotes the reaction [Doxorubicin results in increased cell death], in HL-60 Cells (PMID 21882827)
- N-alpha-(2-carboxyl)benzoyl-N5-(2-fluoro-1-iminoethyl)ornithine amide promotes the reaction [Doxorubicin results in decreased cell population proliferation], in HL-60 Cells (PMID 21882827)
